# F6R5P4
Organism: Mus musculus

Receptors in cell-cell communication lists:
A0A0R4J0J4: listed by OmniPath ligrecextra; PMID 22633458, 13679391, 15358176, 10699158, 26740381
Ccr4 (C-C chemokine receptor type 4): listed by OmniPath ligrecextra; stimulation; PMID 9430724, 10540332, 29637711, 9169480, 9169459, 22633458, 10498628, 10699158, 10488147
Ccr8 (C-C chemokine receptor type 8): listed by OmniPath ligrecextra; stimulation; PMID 12832759, 9521068, 10910894, 10699158